rubin_terman_pd.ode (SBML model, repository matthiaskoenig/sbmlutils)

XPP model
This model was converted from XPP ode format to SBML using sbmlutils-0.1.5a6.
# rubin_terman_pd.ode : For Rubin & Terman, JCNS, 2004 # use for normal case (with rubin_terman_pd.ode.setnorm) # use for parkinsonian case without DBS (with rubin_terman_pd.ode.setpark) # use rubin_terman_dbs.ode,.ode.set for parkinsonian case with DBS
# stn parameters p vl=-60,vna=55.,vk=-80.,thetam=30,sm=15 p gl=2.25,gna=37.5,gk=45,tn=1.,th=0.05 p gahp=9.,gca=.5,vca=140.,k1=15.,eps=5e-05 p kca=22.5,thetas=39.,ss=8.,xp=1.,i=0. p thetah=-39,sh=3.1,thetan=-32.,sn=-8. p taun0=1,taun1=100.,thn=80.,sigman=26. p tauh0=1,tauh1=500,thh=57.,sigmah=3.,phi=.75 p thetat=-63.,kt=-7.8,gt=.5,phir=.5 p thetar=-67,kr=2.,taur0=7.1,taur1=17.5,thr=-68,sigmar=2.2 p alpha=5,beta=1.,ab=-30.,gsyn=0.9,vsyn=-100 p rth=.25,rsig=-.07,rho1=.5,a1=.9,hets=0,inp=25 p alphai=1,betai=.05
# gp parameters p gnag=120.,gkg=30.,gahpg=30.,gtg=.5,gcag=.1,glg=.1 p vnag=55.,vkg=-80.,vcag=120.,vlg=-55. p thetasg=-57.,ksg=2.,thetas1g=-35.,ks1g=2. p thetarg=-70.,krg=-2.,taurg=30. p thetamg=-37.,sigmamg=10. p thetang=-50.,sigmang=14. p taun0g=.05,taun1g=.27,thng=-40,sng=-12 p thetahg=-58,sigmahg=-12 p tauh0g=.05,tauh1g=.27,thhg=-40,shg=-12 p k1g=30.,kcag=15.,epsg=0.0001 p phig=1.,deltang=.1,deltahg=.05 p iapp=2,gsyngg=.3,vsyngg=-80. p gsyng=0.3,vsyng=0,alphag=2,betag=.04,abg=-20 p iappi=5,igl=1.,thresg=0.0,hetg=0.,betagi=.08,kcagi=15 p gsyngi=.3,gsynggi=1.5,alphaggi=1,betaggi=.1
# TC parameters p vsyntc=-85,gsyntc=.08,asg=200,bsg=.4 p itc=6,shi=-80,shi2=-90,dur=5,dur2=10,period=25 p gnabar=3,gkbar=5,glbar=.05,ena=50,ek=-90,eleak=-70 p gtbar=5,qht=2.5,tadj=1,apr=4,apt=1
# stn functions sinf(v)=1./(1.+exp(-(v+thetas)/ss)) minf(v)=1./(1.+exp(-(v+thetam)/sm)) hinf(v)=1./(1.+exp((v-thetah)/sh)) ninf(v)=1./(1.+exp((v-thetan)/sn)) taun(v)=taun0+taun1/(1+exp((v+thn)/sigman)) tauh(v)=tauh0+tauh1/(1+exp((v+thh)/sigmah)) rinf(v)=1/(1+exp((v-thetar)/kr)) taur(v)=taur0+taur1/(1+exp((v+thr)/sigmar)) tinf(v)=1/(1+exp((v-thetat)/kt)) rnew(r)=1/(1+exp((r-rth)/rsig))-1/(1+exp(-rth/rsig))
# gp functions sinfg(vg)=1/(1+exp(-(vg-thetasg)/ksg)) sinf1g(vg)=1/(1+exp(-(vg-thetas1g)/ks1g)) rinfg(vg)=1/(1+exp(-(vg-thetarg)/krg)) minfg(vg)=1./(1.+exp(-(vg-thetamg)/sigmamg)) ninfg(vg)=1./(1.+exp(-(vg-thetang)/sigmang)) taung(vg)=taun0g+taun1g/(1+exp(-(vg-thng)/sng)) hinfg(vg)=1./(1.+exp(-(vg-thetahg)/sigmahg)) tauhg(vg)=tauh0g+tauh1g/(1+exp(-(vg-thhg)/shg)) hv(v)=1./(1.+exp(-v/.001))
# TC functions inaf(v,m,h)=gnabar*m^3*h*(v-ena) ikf(v,n)=gkbar*n^4*(v-ek) ilf(v)=glbar*(v-eleak) itf(v,mt,ht)=gtbar*mt^2*ht*v minftc(v) = 1/(1+exp(-(v+37)/7)) mtinf(v) = 1/(1+exp(-(v+60)/6.2)) ah(v) = 0.128*exp(-(46+v)/18) bh(v) = apr/(1+exp(-(23+v)/5)) tauhtc(v) = 1/(ah(v)+bh(v)) hinftc(v) = 1/(1+exp((v+41)/4)) htinf(v) = 1/(1+exp((v+84)/4)) tauht(v)=(28+apt*exp((v+25)/(-10.5)))
# function for cortical inputs, periodic case: ftc(t)=itc*hv(sin(6.2831853*(t+shi)/period))*(1-hv(sin(6.2831853*(t+shi+dur)/period)))
# function used to set up windows for calculation of error index: ftc2(t)=hv(sin(6.2831853*(t+shi2)/period))*(1-hv(sin(6.2831853*(t+shi2+dur2)/period)))
# stn currents il(v)=gl*(v-vl) ina(v,h)=gna*(minf(v))^3*h*(v-vna) ik(v,n)=gk*n^4*(v-vk) iahp(v,ca)=gahp*(v-vk)*ca/(ca+k1) ica(v)=gca*((sinf(v))^2)*(v-vca) it(v,r)=gt*(tinf(v)**3)*(rnew(r)^2)*(v-vca)
isyn1=gsyn*(sg5+sg2)*(v1-vsyn) isyn2=gsyn*(sg6+sg1)*(v2-vsyn) isyn3=gsyn*(sg8+sg4)*(v3-vsyn) isyn4=gsyn*(sg7+sg3)*(v4-vsyn) isyn5=gsyn*(sg2+sg6)*(v5-vsyn) isyn6=gsyn*(sg1+sg5)*(v6-vsyn) isyn7=gsyn*(sg3+sg8)*(v7-vsyn) isyn8=gsyn*(sg4+sg7)*(v8-vsyn) isyn9=gsyn*(sg13+sg10)*(v9-vsyn) isyn10=gsyn*(sg14+sg9)*(v10-vsyn) isyn11=gsyn*(sg16+sg12)*(v11-vsyn) isyn12=gsyn*(sg15+sg11)*(v12-vsyn) isyn13=gsyn*(sg10+sg14)*(v13-vsyn) isyn14=gsyn*(sg9+sg13)*(v14-vsyn) isyn15=gsyn*(sg11+sg16)*(v15-vsyn) isyn16=gsyn*(sg12+sg15)*(v16-vsyn)
# gp currents itg(vg,rg)=gtg*(sinfg(vg)^3)*rg*(vg-vcag) inag(vg,hg)=gnag*(minfg(vg)^3)*hg*(vg-vnag) ikg(vg,ng)=gkg*(ng^4)*(vg-vkg) iahpg(vg,cag)=gahpg*(vg-vkg)*cag/(cag+k1g) icag(vg)=gcag*((sinf1g(vg))^2)*(vg-vcag) ilg(vg)=glg*(vg-vlg)
isyng1=gsyng*(s8+s4+.2*s16)*(vg1-vsyng) isyng2=gsyng*(s7+s3+.2*s15)*(vg2-vsyng) isyng3=gsyng*(s1+s5+.2*s9)*(vg3-vsyng) isyng4=gsyng*(s2+s6+.2*s10)*(vg4-vsyng) isyng5=gsyng*(s4+s8+.2*s12)*(vg5-vsyng) isyng6=gsyng*(s3+s7+.2*s11)*(vg6-vsyng) isyng7=gsyng*(s5+s2+.2*s13)*(vg7-vsyng) isyng8=gsyng*(s6+s1+.2*s14)*(vg8-vsyng)
isyng9=gsyng*(s16+s12+.2*s8)*(vg9-vsyng) isyng10=gsyng*(s15+s11+.2*s7)*(vg10-vsyng) isyng11=gsyng*(s9+s13+.2*s1)*(vg11-vsyng) isyng12=gsyng*(s10+s14+.2*s2)*(vg12-vsyng) isyng13=gsyng*(s12+s16+.2*s4)*(vg13-vsyng) isyng14=gsyng*(s11+s15+.2*s3)*(vg14-vsyng) isyng15=gsyng*(s13+s10+.2*s5)*(vg15-vsyng) isyng16=gsyng*(s14+s9+.2*s6)*(vg16-vsyng)
isyngg1=gsyngg*(sg2+sg3)*(vg1-vsyngg) isyngg2=gsyngg*(sg1+sg5)*(vg2-vsyngg) isyngg3=gsyngg*(sg4+sg8)*(vg3-vsyngg) isyngg4=gsyngg*(sg3+sg1)*(vg4-vsyngg) isyngg5=gsyngg*(sg6+sg7)*(vg5-vsyngg) isyngg6=gsyngg*(sg5+sg2)*(vg6-vsyngg) isyngg7=gsyngg*(sg8+sg3)*(vg7-vsyngg) isyngg8=gsyngg*(sg7+sg4)*(vg8-vsyngg) isyngg9=gsyngg*(sg10+sg11)*(vg9-vsyngg) isyngg10=gsyngg*(sg9+sg13)*(vg10-vsyngg) isyngg11=gsyngg*(sg12+sg16)*(vg11-vsyngg) isyngg12=gsyngg*(sg11+sg9)*(vg12-vsyngg) isyngg13=gsyngg*(sg14+sg15)*(vg13-vsyngg) isyngg14=gsyngg*(sg13+sg10)*(vg14-vsyngg) isyngg15=gsyngg*(sg16+sg11)*(vg15-vsyngg) isyngg16=gsyngg*(sg15+sg12)*(vg16-vsyngg)
isyngi[1..16]=gsyngi*si[j]*(vgi[j]-vsyng)
isynggi[1..16]=gsynggi*sggi[j]*(vgi[j]-vsyn)
i V1=-78.,V2=-55.,V3=-78.,V4=-52. i V5=-78.,V6=-78.,H1=0.2,H2=0.08 i H3=0.2,H4=0.08,H5=0.2,H6=0.2 i N1=0.08,N2=0.4,N3=0.08,N4=0.43 i N5=0.08,N6=0.08,R1=0.67,R2=0.38 i R3=0.67,R4=0.38,R5=0.67,R6=0.67 i CA1=0.44,CA2=0.47,CA3=0.4,CA4=0.4 i CA5=0.44,CA6=0.44,S1=0.001,S2=0.3 i S3=0.001,S4=0.35,S5=0.001,S6=0.31 i VG1=-16.,VG2=-69.,VG3=-6.8,VG4=-69. i VG5=-8.,VG6=-69.,NG1=0.84,NG2=0.2 i NG3=0.8,NG4=0.2,NG5=0.83,NG6=0.2 i HG1=0.1,HG2=0.7,HG3=0.14,HG4=0.7 i HG5=0.15,HG6=0.7,RG1=0.6,RG2=0.47 i RG3=0.66,RG4=0.47,RG5=0.66,RG6=0.47 i CAG1=0.068,CAG2=0.06,CAG3=0.067,CAG4=0.05 i CAG5=0.067,CAG6=0.05,SG1=0.025,SG2=0.025 i SG3=0.06,SG4=0.025,SG5=0.025,SG6=0.025
i V10=-78.,V9=-512.,V11=-78.,V13=-129. i V12=-78.,V15=-78.,H10=0.9,H9=0.08 i H11=0.9,H13=0.08,H12=0.9,H15=0.9 i N10=0.08,N9=0.13,N11=0.08,N13=0.1311 i N12=0.08,N15=0.08,R10=0.157,R9=0.118 i R11=0.157,R13=0.118,R12=0.157,R15=0.157 i CA10=0.1313,CA9=0.137,CA11=0.13,CA13=0.13 i CA12=0.1313,CA15=0.1313,S10=0.0010,S9=0.11 i S11=0.0010,S13=0.1112,S12=0.0010,S15=0.1110 i VG10=-1015.,VG9=-159.,VG11=-15.8,VG13=-159. i VG12=-8.,VG15=-159.,NG10=0.813,NG9=0.9 i NG11=0.8,NG13=0.9,NG12=0.811,NG15=0.9 i HG10=0.10,HG9=0.7,HG11=0.1013,HG13=0.7 i HG12=0.1012,HG15=0.7,RG10=0.15,RG9=0.137 i RG11=0.1515,RG13=0.137,RG12=0.1515,RG15=0.137 i CAG10=0.0158,CAG9=0.015,CAG11=0.0157,CAG13=0.012 i CAG12=0.0157,CAG15=0.012,SG10=0.0912,SG9=0.0912 i SG11=0.015,SG13=0.0912,SG12=0.0912,SG15=0.0912
i vt1=-65.7,ht1=.008577
# stn equations v[1..16]'=-(il(v[j])+ina(v[j],h[j])+ik(v[j],n[j])+iahp(v[j],ca[j])+ica(v[j])+it(v[j],r[j]))-isyn[j]+hets*[j]+inp h[1..16]'=phi*( hinf(v[j])-h[j] )/tauh(v[j]) n[1..16]'=phi*( ninf(v[j])-n[j] )/taun(v[j]) r[1..16]'=phir*(rinf(v[j])-r[j])/taur(v[j]) ca[1..16]'=phi*eps*(-ica(v[j])-it(v[j],r[j]) - kca*ca[j]) s[1..16]'=alpha*(1-s[j])*sinf(v[j]+ab)-beta*s[j] si[1..16]'=alphai*(1-si[j])*sinf(v[j]+ab)-betai*si[j]
# gp equations vg[1..16]'= -(itg(vg[j],rg[j])+inag(vg[j],hg[j])+ikg(vg[j],ng[j])+iahpg(vg[j],cag[j])+icag(vg[j])+ilg(vg[j]))+iapp-isyngg[j]-isyng[j]+hetg*[j] ng[1..16]'= deltang*(ninfg(vg[j])-ng[j])/taung(vg[j]) hg[1..16]'= deltahg*(hinfg(vg[j])-hg[j])/tauhg(vg[j]) rg[1..16]'= phig*(rinfg(vg[j])-rg[j])/taurg cag[1..16]'=epsg*(-icag(vg[j])-itg(vg[j],rg[j]) - kcag*cag[j]) sg[1..16]'=alphag*(1-sg[j])*sinfg(vg[j]+abg)-betag*sg[j] sggi[1..16]'=alphaggi*(1-sggi[j])*sinfg(vg[j]+abg)-betaggi*sggi[j]
# gpi equations vgi[1..16]'= -(itg(vgi[j],rgi[j])+inag(vgi[j],hgi[j])+ikg(vgi[j],ngi[j])+iahpg(vgi[j],cagi[j])+icag(vgi[j])+ilg(vgi[j]))+iappi-isyngi[j]-isynggi[j] ngi[1..16]'= deltang*(ninfg(vgi[j])-ngi[j])/taung(vgi[j]) hgi[1..16]'= deltahg*(hinfg(vgi[j])-hgi[j])/tauhg(vgi[j]) rgi[1..16]'= phig*(rinfg(vgi[j])-rgi[j])/taurg cagi[1..16]'=epsg*(-icag(vgi[j])-itg(vgi[j],rgi[j]) - kcagi*cagi[j]) sgi[1..16]'=alphag*(1-sgi[j])*sinfg(vgi[j]+abg)-betagi*sgi[j]
# TC equations vt1'=-(ilf(vt1)+inaf(vt1,minftc(vt1),ht1)+ikf(vt1,.75*(1-ht1))+itf(vt1,mtinf(vt1),htt1))+ftc(t)-gsyntc*sga*(vt1-vsyntc) htt1'=qht*(htinf(vt1)-htt1)/tauht(vt1) ht1'=tadj*(hinftc(vt1)-ht1)/tauhtc(vt1)
vt2'=-(ilf(vt2)+inaf(vt2,minftc(vt2),ht2)+ikf(vt2,.75*(1-ht2))+itf(vt2,mtinf(vt2),htt2))+ftc(t)-gsyntc*sgb*(vt2-vsyntc) htt2'=qht*(htinf(vt2)-htt2)/tauht(vt2) ht2'=tadj*(hinftc(vt2)-ht2)/tauhtc(vt2)
# additional variables used for error index calculations coun1'=0 coun2'=0 z[1..2]'=1-hv(z[j]-50) good[1..2]'=0
p thr0=20 i z1=50,z2=50 i good1=0,good2=0
global 1 {(vt1+thr0)*hv(t-25)*hv(ftc2(t)-0.5)} {coun1=coun1+1} global 1 {(vt2+thr0)*hv(t-25)*hv(ftc2(t)-0.5)} {coun2=coun2+1} global 1 {(vt1+10)*hv(t-2


Rules and equations
- d(vt1)/dt = 
- d(htt1)/dt = qht * (htinf(vt1) - htt1) / tauht(vt1, apt)
- d(ht1)/dt = tadj * (hinftc(vt1) - ht1) / tauhtc(vt1, apr)
- d(vt2)/dt = 
- d(htt2)/dt = qht * (htinf(vt2) - htt2) / tauht(vt2, apt)
- d(ht2)/dt = tadj * (hinftc(vt2) - ht2) / tauhtc(vt2, apr)
- d(coun1)/dt = 0
- d(coun2)/dt = 0
- d(variable not named in the file)/dt = 0
- isyn1 = gsyn * (sg5 + sg2) * (v1 - vsyn)
- isyn2 = gsyn * (sg6 + sg1) * (v2 - vsyn)
- isyn3 = gsyn * (sg8 + sg4) * (v3 - vsyn)
- isyn4 = gsyn * (sg7 + sg3) * (v4 - vsyn)
- isyn5 = gsyn * (sg2 + sg6) * (v5 - vsyn)
- isyn6 = gsyn * (sg1 + sg5) * (v6 - vsyn)
- isyn7 = gsyn * (sg3 + sg8) * (v7 - vsyn)
- isyn8 = gsyn * (sg4 + sg7) * (v8 - vsyn)
- isyn9 = gsyn * (sg13 + sg10) * (v9 - vsyn)
- isyn10 = gsyn * (sg14 + sg9) * (v10 - vsyn)
- isyn11 = gsyn * (sg16 + sg12) * (v11 - vsyn)
- isyn12 = gsyn * (sg15 + sg11) * (v12 - vsyn)
- isyn13 = gsyn * (sg10 + sg14) * (v13 - vsyn)
- isyn14 = gsyn * (sg9 + sg13) * (v14 - vsyn)
- isyn15 = gsyn * (sg11 + sg16) * (v15 - vsyn)
- isyn16 = gsyn * (sg12 + sg15) * (v16 - vsyn)
- isyng1 = gsyng * (s8 + s4 + 0.2 * s16) * (vg1 - vsyng)
- isyng2 = gsyng * (s7 + s3 + 0.2 * s15) * (vg2 - vsyng)
- isyng3 = gsyng * (s1 + s5 + 0.2 * s9) * (vg3 - vsyng)
- isyng4 = gsyng * (s2 + s6 + 0.2 * s10) * (vg4 - vsyng)
- isyng5 = gsyng * (s4 + s8 + 0.2 * s12) * (vg5 - vsyng)
- isyng6 = gsyng * (s3 + s7 + 0.2 * s11) * (vg6 - vsyng)
- isyng7 = gsyng * (s5 + s2 + 0.2 * s13) * (vg7 - vsyng)
- isyng8 = gsyng * (s6 + s1 + 0.2 * s14) * (vg8 - vsyng)
- isyng9 = gsyng * (s16 + s12 + 0.2 * s8) * (vg9 - vsyng)
- isyng10 = gsyng * (s15 + s11 + 0.2 * s7) * (vg10 - vsyng)
- isyng11 = gsyng * (s9 + s13 + 0.2 * s1) * (vg11 - vsyng)
- isyng12 = gsyng * (s10 + s14 + 0.2 * s2) * (vg12 - vsyng)
- isyng13 = gsyng * (s12 + s16 + 0.2 * s4) * (vg13 - vsyng)
- isyng14 = gsyng * (s11 + s15 + 0.2 * s3) * (vg14 - vsyng)
- isyng15 = gsyng * (s13 + s10 + 0.2 * s5) * (vg15 - vsyng)
- isyng16 = gsyng * (s14 + s9 + 0.2 * s6) * (vg16 - vsyng)
- isyngg1 = gsyngg * (sg2 + sg3) * (vg1 - vsyngg)
- isyngg2 = gsyngg * (sg1 + sg5) * (vg2 - vsyngg)
- isyngg3 = gsyngg * (sg4 + sg8) * (vg3 - vsyngg)
- isyngg4 = gsyngg * (sg3 + sg1) * (vg4 - vsyngg)
- isyngg5 = gsyngg * (sg6 + sg7) * (vg5 - vsyngg)
- isyngg6 = gsyngg * (sg5 + sg2) * (vg6 - vsyngg)
- isyngg7 = gsyngg * (sg8 + sg3) * (vg7 - vsyngg)
- isyngg8 = gsyngg * (sg7 + sg4) * (vg8 - vsyngg)
- isyngg9 = gsyngg * (sg10 + sg11) * (vg9 - vsyngg)
- isyngg10 = gsyngg * (sg9 + sg13) * (vg10 - vsyngg)
- isyngg11 = gsyngg * (sg12 + sg16) * (vg11 - vsyngg)
- isyngg12 = gsyngg * (sg11 + sg9) * (vg12 - vsyngg)
- isyngg13 = gsyngg * (sg14 + sg15) * (vg13 - vsyngg)
- isyngg14 = gsyngg * (sg13 + sg10) * (vg14 - vsyngg)
- isyngg15 = gsyngg * (sg16 + sg11) * (vg15 - vsyngg)
- isyngg16 = gsyngg * (sg15 + sg12) * (vg16 - vsyngg)
- sga = sgi1 + sgi2 + sgi5 + sgi6 + sgi9 + sgi10 + sgi13 + sgi14
- sgb = sgi3 + sgi4 + sgi7 + sgi8 + sgi11 + sgi12 + sgi15 + sgi16
- sg = ftc(t, dur, itc, period, shi)
- sgt = ftc2(t, dur2, period, shi2)
- sa = sga
- sb = sgb
- t = time

Functions
- max(x, y) = {x if x > y; otherwise y}
- min(x, y) = {x if x < y; otherwise y}
- heav(x) = {0 if x < 0; 0.5 if x = 0; 1 if x > 0}
- mod(x, y) = {x - y * ceiling(x / y) if x < 0 xor y < 0; otherwise x - y * floor(x / y)}
- sinf(v, ss, thetas) = 1 / (1 + exp((-(v + thetas)) / ss))
- minf(v, sm, thetam) = 1 / (1 + exp((-(v + thetam)) / sm))
- hinf(v, sh, thetah) = 1 / (1 + exp((v - thetah) / sh))
- ninf(v, sn, thetan) = 1 / (1 + exp((v - thetan) / sn))
- taun(v, sigman, taun0, taun1, thn) = taun0 + taun1 / (1 + exp((v + thn) / sigman))
- tauh(v, sigmah, tauh0, tauh1, thh) = tauh0 + tauh1 / (1 + exp((v + thh) / sigmah))
- rinf(v, kr, thetar) = 1 / (1 + exp((v - thetar) / kr))
- taur(v, sigmar, taur0, taur1, thr) = taur0 + taur1 / (1 + exp((v + thr) / sigmar))
- tinf(v, kt, thetat) = 1 / (1 + exp((v - thetat) / kt))
- rnew(r, rsig, rth) = 1 / (1 + exp((r - rth) / rsig)) - 1 / (1 + exp((-rth) / rsig))
- sinfg(vg, ksg, thetasg) = 1 / (1 + exp((-(vg - thetasg)) / ksg))
- sinf1g(vg, ks1g, thetas1g) = 1 / (1 + exp((-(vg - thetas1g)) / ks1g))
- rinfg(vg, krg, thetarg) = 1 / (1 + exp((-(vg - thetarg)) / krg))
- minfg(vg, sigmamg, thetamg) = 1 / (1 + exp((-(vg - thetamg)) / sigmamg))
- ninfg(vg, sigmang, thetang) = 1 / (1 + exp((-(vg - thetang)) / sigmang))
- taung(vg, sng, taun0g, taun1g, thng) = taun0g + taun1g / (1 + exp((-(vg - thng)) / sng))
- hinfg(vg, sigmahg, thetahg) = 1 / (1 + exp((-(vg - thetahg)) / sigmahg))
- tauhg(vg, shg, tauh0g, tauh1g, thhg) = tauh0g + tauh1g / (1 + exp((-(vg - thhg)) / shg))
- hv(v) = 1 / (1 + exp((-v) / 0.001))
- inaf(v, m, h, ena, gnabar) = gnabar * m^3 * h * (v - ena)
- ikf(v, n, ek, gkbar) = gkbar * n^4 * (v - ek)
- ilf(v, eleak, glbar) = glbar * (v - eleak)
- itf(v, mt, ht, gtbar) = gtbar * mt^2 * ht * v
- minftc(v) = 1 / (1 + exp((-(v + 37)) / 7))
- mtinf(v) = 1 / (1 + exp((-(v + 60)) / 6.2))
- ah(v) = 0.128 * exp((-(46 + v)) / 18)
- bh(v, apr) = apr / (1 + exp((-(23 + v)) / 5))
- tauhtc(v, apr) = 1 / (ah(v) + bh(v, apr))
- hinftc(v) = 1 / (1 + exp((v + 41) / 4))
- htinf(v) = 1 / (1 + exp((v + 84) / 4))
- tauht(v, apt) = 28 + apt * exp((v + 25) / (-10.5))
- ftc(t, dur, itc, period, shi) = itc * hv(sin(6.28319 * (t + shi) / period)) * (1 - hv(sin(6.28319 * (t + shi + dur) / period)))
- ftc2(t, dur2, period, shi2) = hv(sin(6.28319 * (t + shi2) / period)) * (1 - hv(sin(6.28319 * (t + shi2 + dur2) / period)))
- il(v, gl, vl) = gl * (v - vl)
- ina(v, h, gna, sm, thetam, vna) = gna * minf(v, sm, thetam)^3 * h * (v - vna)
- ik(v, n, gk, vk) = gk * n^4 * (v - vk)
- iahp(v, ca, gahp, k1, vk) = gahp * (v - vk) * ca / (ca + k1)
- ica(v, gca, ss, thetas, vca) = gca * sinf(v, thetas, ss)^2 * (v - vca)
- it(v, r, gt, kt, rsig, rth, thetat, vca) = gt * tinf(v, kt, thetat)^3 * rnew(r, rsig, rth)^2 * (v - vca)
- itg(vg, rg, gtg, ksg, thetasg, vcag) = gtg * sinfg(vg, ksg, thetasg)^3 * rg * (vg - vcag)
- inag(vg, hg, gnag, sigmamg, thetamg, vnag) = gnag * minfg(vg, thetamg, sigmamg)^3 * hg * (vg - vnag)
- ikg(vg, ng, gkg, vkg) = gkg * ng^4 * (vg - vkg)
- iahpg(vg, cag, gahpg, k1g, vkg) = gahpg * (vg - vkg) * cag / (cag + k1g)
- icag(vg, gcag, ks1g, thetas1g, vcag) = gcag * sinf1g(vg, ks1g, thetas1g)^2 * (vg - vcag)
- ilg(vg, glg, vlg) = glg * (vg - vlg)

Parameters
vl = -60; vna = 55; vk = -80; thetam = 30; sm = 15; gl = 2.25; gna = 37.5; gk = 45; tn = 1; th = 0.05; gahp = 9; gca = 0.5
vca = 140; k1 = 15; eps = 5e-05; kca = 22.5; thetas = 39; ss = 8; xp = 1; i = 0; thetah = -39; sh = 3.1; thetan = -32; sn = -8
taun0 = 1; taun1 = 100; thn = 80; sigman = 26; tauh0 = 1; tauh1 = 500; thh = 57; sigmah = 3; phi = 0.75; thetat = -63; kt = -7.8; gt = 0.5
phir = 0.5; thetar = -67; kr = 2; taur0 = 7.1; taur1 = 17.5; thr = -68; sigmar = 2.2; alpha = 5; beta = 1; ab = -30; gsyn = 0.9; vsyn = -100
rth = 0.25; rsig = -0.07; rho1 = 0.5; a1 = 0.9; hets = 0; inp = 25; alphai = 1; betai = 0.05; gnag = 120; gkg = 30; gahpg = 30; gtg = 0.5
gcag = 0.1; glg = 0.1; vnag = 55; vkg = -80; vcag = 120; vlg = -55; thetasg = -57; ksg = 2; thetas1g = -35; ks1g = 2; thetarg = -70; krg = -2
taurg = 30; thetamg = -37; sigmamg = 10; thetang = -50; sigmang = 14; taun0g = 0.05; taun1g = 0.27; thng = -40; sng = -12; thetahg = -58; sigmahg = -12; tauh0g = 0.05
tauh1g = 0.27; thhg = -40; shg = -12; k1g = 30; kcag = 15; epsg = 0.0001; phig = 1; deltang = 0.1; deltahg = 0.05; iapp = 2; gsyngg = 0.3; vsyngg = -80
gsyng = 0.3; vsyng = 0; alphag = 2; betag = 0.04; abg = -20; iappi = 5; igl = 1; thresg = 0; hetg = 0; betagi = 0.08; kcagi = 15; gsyngi = 0.3
gsynggi = 1.5; alphaggi = 1; betaggi = 0.1; vsyntc = -85; gsyntc = 0.08; asg = 200; bsg = 0.4; itc = 6; shi = -80; shi2 = -90; dur = 5; dur2 = 10
period = 25; gnabar = 3; gkbar = 5; glbar = 0.05; ena = 50; ek = -90; eleak = -70; gtbar = 5; qht = 2.5; tadj = 1; apr = 4; apt = 1
v1 = -78; v2 = -55; v3 = -78; v4 = -52; v5 = -78; v6 = -78; h1 = 0.2; h2 = 0.08; h3 = 0.2; h4 = 0.08; h5 = 0.2; h6 = 0.2
n1 = 0.08; n2 = 0.4; n3 = 0.08; n4 = 0.43; n5 = 0.08; n6 = 0.08; r1 = 0.67; r2 = 0.38; r3 = 0.67; r4 = 0.38; r5 = 0.67; r6 = 0.67
ca1 = 0.44; ca2 = 0.47; ca3 = 0.4; ca4 = 0.4; ca5 = 0.44; ca6 = 0.44; s1 = 0.001; s2 = 0.3; s3 = 0.001; s4 = 0.35; s5 = 0.001; s6 = 0.31
vg1 = -16; vg2 = -69; vg3 = -6.8; vg4 = -69; vg5 = -8; vg6 = -69; ng1 = 0.84; ng2 = 0.2; ng3 = 0.8; ng4 = 0.2; ng5 = 0.83; ng6 = 0.2
hg1 = 0.1; hg2 = 0.7; hg3 = 0.14; hg4 = 0.7; hg5 = 0.15; hg6 = 0.7; rg1 = 0.6; rg2 = 0.47; rg3 = 0.66; rg4 = 0.47; rg5 = 0.66; rg6 = 0.47
cag1 = 0.068; cag2 = 0.06; cag3 = 0.067; cag4 = 0.05; cag5 = 0.067; cag6 = 0.05; sg1 = 0.025; sg2 = 0.025; sg3 = 0.06; sg4 = 0.025; sg5 = 0.025; sg6 = 0.025
v10 = -78; v9 = -512; v11 = -78; v13 = -129; v12 = -78; v15 = -78; h10 = 0.9; h9 = 0.08; h11 = 0.9; h13 = 0.08; h12 = 0.9; h15 = 0.9
n10 = 0.08; n9 = 0.13; n11 = 0.08; n13 = 0.1311; n12 = 0.08; n15 = 0.08; r10 = 0.157; r9 = 0.118; r11 = 0.157; r13 = 0.118; r12 = 0.157; r15 = 0.157
ca10 = 0.1313; ca9 = 0.137; ca11 = 0.13; ca13 = 0.13; ca12 = 0.1313; ca15 = 0.1313; s10 = 0.001; s9 = 0.11; s11 = 0.001; s13 = 0.1112; s12 = 0.001; s15 = 0.111
vg10 = -1015; vg9 = -159; vg11 = -15.8; vg13 = -159; vg12 = -8; vg15 = -159; ng10 = 0.813; ng9 = 0.9; ng11 = 0.8; ng13 = 0.9; ng12 = 0.811; ng15 = 0.9
hg10 = 0.1; hg9 = 0.7; hg11 = 0.1013; hg13 = 0.7; hg12 = 0.1012; hg15 = 0.7; rg10 = 0.15; rg9 = 0.137; rg11 = 0.1515; rg13 = 0.137; rg12 = 0.1515; rg15 = 0.137
cag10 = 0.0158; cag9 = 0.015; cag11 = 0.0157; cag13 = 0.012; cag12 = 0.0157; cag15 = 0.012; sg10 = 0.0912; sg9 = 0.0912; sg11 = 0.015; sg13 = 0.0912; sg12 = 0.0912; sg15 = 0.0912
vt1 = -65.7; ht1 = 0.008577; thr0 = 20; z1 = 50; z2 = 50; good1 = 0; good2 = 0; htt1 = 0; vt2 = 0; htt2 = 0; ht2 = 0; coun1 = 0
coun2 = 0